EC 1.3.1.88: tRNA-dihydrouridine(16/17) synthase [NAD(P)(+)]

Other names: tRNA-dihydrouridine synthase 1
Class: Oxidoreductases (EC 1.-.-.-) > Acting on the CH-CH group of donors (EC 1.3.-.-) > With NAD(+) or NADP(+) as acceptor (EC 1.3.1.-)
Reaction catalysed:
- 5,6-dihydrouridine(16) in tRNA + NADP(+) = uridine(16) in tRNA + NADPH + H(+)
- 5,6-dihydrouridine(16) in tRNA + NAD(+) = uridine(16) in tRNA + NADH + H(+)
- 5,6-dihydrouridine(17) in tRNA + NADP(+) = uridine(17) in tRNA + NADPH + H(+)
- 5,6-dihydrouridine(17) in tRNA + NAD(+) = uridine(17) in tRNA + NADH + H(+)
Rhea reactions: 5,6-dihydrouridine(17) in tRNA + NADP(+) = uridine(17) in tRNA + NADPH + H(+) (RHEA:53368); 5,6-dihydrouridine(17) in tRNA + NAD(+) = uridine(17) in tRNA + NADH + H(+) (RHEA:53372); 5,6-dihydrouridine(16) in tRNA + NADP(+) = uridine(16) in tRNA + NADPH + H(+) (RHEA:53376); 5,6-dihydrouridine(16) in tRNA + NAD(+) = uridine(16) in tRNA + NADH + H(+) (RHEA:53380)
Comments:
- The enzyme specifically modifies uracil(16) and uracil(17) in tRNA.
Cofactors recorded on its proteins: FMN (5)

Swiss-Prot proteins (5 in 5 organisms):
- Homo sapiens (Human): DUS1L (Q6P1R4)
- Mus musculus (Mouse): Dus1l (Q8C2P3)
- Rattus norvegicus (Rat): Dus1l (Q8K582)
- Saccharomyces cerevisiae (strain ATCC 204508 / S288c) (Baker's yeast): DUS1 (P53759)
- Schizosaccharomyces pombe (strain 972 / ATCC 24843) (Fission yeast): dus1 (Q9HGN6)
